Type: small molecule
Organism: Homo sapiens

Curated causal relations that act on it:
- ADSS1 (Adenylosuccinate synthetase isozyme 1) up-regulates the quantity of [this small molecule] by chemical modification.
  Evidence (PMID 10496970; Homo sapiens): Adenylosuccinate synthetase catalyzes the first committed step in the de novo biosynthesis of AMP, thermodynamically coupling the hydrolysis of GTP to the formation of adenylosuccinate from l-aspartate and IMP.
- ADSS2 (Adenylosuccinate synthetase isozyme 2) up-regulates the quantity of [this small molecule] by chemical modification.
  Evidence (PMID 10496970; Homo sapiens): Adenylosuccinate synthetase catalyzes the first committed step in the de novo biosynthesis of AMP, thermodynamically coupling the hydrolysis of GTP to the formation of adenylosuccinate from l-aspartate and IMP.
- IMP (small molecule) up-regulates the quantity of [this small molecule] as its precursor.
  Evidence (PMID 10496970): Adenylosuccinate synthetase catalyzes the first committed step in the de novo biosynthesis of AMP, thermodynamically coupling the hydrolysis of GTP to the formation of adenylosuccinate from l-aspartate and IMP.

Regulated entity: GDP
Identifier: CHEBI:17552